# FasR regulon

Organism: Corynebacterium efficiens YS-314
Source: RegPrecise 3
Regulator type: Transcription factor
Regulation mode: repressor
Size: 2 genes in 2 operons
Method: comparative genomics reconstruction; positions are relative to the first gene's start codon

Regulated operons:
Operon accD1
  Site: ACATGACCATTTCCTCACCT at -2 (score 5.3)
  accD1 (CE0738): Propionyl-CoA carboxylase beta chain (EC 6.4.1.3)
Operon fasB
  Site: AGATGACGTTTTCCTCATGA at -165 (score 5.9)
  fasB (CE2392): [Acyl-carrier-protein] acetyl transferase of FASI (EC 2.3.1.38) / Enoyl-[acyl-carrier-protein] reductase of FASI (EC 1.3.1.9) / 3-hydroxypalmitoyl-[acyl-carrier-protein] dehydratase of FASI (EC 4.2.1.61) / [Acyl-carrier-protein] malonyl transferase of ...

Biological process: Fatty acid biosynthesis
Regulator family: TetR
Regulator locus tag: CE2388
Regulog: FasR - Corynebacteriaceae
